Reaction catalysed:
- O-phospho-L-seryl-[protein] + H2O = L-seryl-[protein] + phosphate
- O-phospho-L-threonyl-[protein] + H2O = L-threonyl-[protein] + phosphate
Rhea reactions: O-phospho-L-seryl-[protein] + H2O = L-seryl-[protein] + phosphate (RHEA:20629); O-phospho-L-threonyl-[protein] + H2O = L-threonyl-[protein] + phosphate (RHEA:47004)
Cofactors recorded on its proteins: Mn(2+) (457), Mg(2+) (294), Zn(2+) (36), Fe(3+) (29), a divalent metal cation (7), Co(2+) (6), Fe cation (2)
Pathways recorded on its proteins:
- Phospholipid metabolism; phosphatidylglycerol biosynthesis; phosphatidylglycerol from CDP-diacylglycerol (7)
- Protein modification (5)
- Amino-acid biosynthesis; L-serine biosynthesis; L-serine from 3-phospho-D-glycerate (1)

Swiss-Prot proteins (775 in 109 organisms):
- Acetabularia peniculus (Green alga) (Polyphysa peniculus): P48480, P48481, P48577
- Anolis carolinensis (Green anole) (American chameleon): DUSP29 (P0C598)
- Arabidopsis thaliana (Mouse-ear cress): AHK4 (Q9C5U0), BSL1 (Q8L7U5), BSL2 (Q9SJF0), BSL3 (Q9SHS7), BSU1 (Q9LR78), CPL1 (Q5YDB6), CPL2 (Q5YDB5), CPL3 (Q8LL04), CPL4 (Q00IB6), CPL5 (F4JCB2), PHS1 (Q75QN6), DSPTP1B (Q9M8K7), DSPTP1 (Q9ZR37), FYPP1 (Q9SX52), FYPP3 (Q9LHE7), PPC6-6 (Q9LR65), At1g07160 (Q8RX37), AIP1 (Q9LNW3), PLL5 (Q9LQN6), At1g09160 (O80492), At1g16220 (Q9SA22), HAB2 (Q9LNP9), At1g18030 (Q9LMT1), At1g22280 (Q9LME4), At1g34750 (Q9S9Z7), At1g43900 (Q8VZN9), At1g47380 (Q9FX08), At1g48040 (Q9LNF4), At1g67820 (Q9FXE4), At1g68410 (Q9M9C6), HAB1 (Q9CAJ0), At1g78200 (Q8L7I4), At1g79630 (Q8RXZ4), At2g20050/At2g20040 (Q9SL76), PPC3-1.2 (Q9SIU8), PPC4-2 (O81716), At2g25620 (Q9SLA1), PLL4 (Q9ZV25), At2g29380 (Q9ZW21), At2g30020 (O80871), At2g30170 (O64730), PP2C27 (P93006), At2g34740 (O64583), PLL1 (O82302), PP2C5 (Q9XEE8), At2g40860/At2g40870 (Q940A2), POL (Q8RWN7), PPC6-1 (Q9M8R7), At3g05640 (Q9M9W9), At3g06270 (Q7XJ53), PLL3 (Q9SR24), PP2CA (P49598), PP2C38 (Q9LHJ9), At3g15260 (Q9LDA7), At3g16560 (Q9LUS8), At3g16800 (Q9LRZ4), PP2C42 (Q0V7V2), At3g17250 (Q9LUU7), PP2C46 (Q9SD12), At3g51470 (Q9SD02), PP2C6 (Q94CL8), At3g62260 (Q3EAF9), At3g63320 (Q9M1V8), At3g63340 (Q93YS2), At4g03415 (Q8GY60), At4g08260 (Q9SUF4), At4g11040 (Q9T010), At4g16580 (Q9SUK9), ABI1 (P49597), PPH1 (P49599), At4g28400 (Q93YW5), WIN2 (Q8RXV3), At4g31860 (Q9SZ53), At4g32950 (O82637), At4g33500 (Q93V88), PP2C63 (O81760), PP2C64 (Q5PNS9), At5g01700 (Q6NKS1), PLL2 (Q9LZ86), PP2C67 (Q501F9), PP2C68 (Q84JD5), At5g10740 (Q8LAY8), KAPP (P46014), At5g24940 (Q4PSE8), At5g26010 (Q9XGZ9), PPC6-7 (Q0WRB2), At5g36250 (Q9FG61), AHG1 (Q9FLI3), At5g53140 (Q94AT1), ABI2 (O04719), SAG113 (Q9FIF5), PP2C79 (Q9FKX4), At5g66720 (Q9LVQ8), TOPP1 (P30366), TOPP2 (P48482), TOPP3 (P48483), TOPP4 (P48484), TOPP5 (P48485), TOPP6 (P48486), TOPP7 (O82733), TOPP8 (O82734), TOPP9 (Q9M9W3), PP2A1 (Q07099), PP2A2 (Q07098), PP2A3 (Q07100), PP2A4 (P48578), PP2A5 (O04951), PAPP5 (Q84XU2), MAIL3 (Q9LNG5), PP7 (Q9FN02), PPX1 (P48529), PPX2 (P48528), At5g26760 (F4K1B1), PTPMT1 (Q9ZQP1), PTPMT2 (Q6NKR2), At4g06599 (Q8W3M6)
- Aspergillus flavus (strain ATCC 200026 / FGSC A1120 / IAM 13836 / NRRL 3357 / JCM 12722 / SRRC 167): ptc1 (B8NLZ3), ptc2 (A0A7U2MSD6)
- Aspergillus fumigatus (strain ATCC MYA-4609 / CBS 101355 / FGSC A1100 / Af293) (Neosartorya fumigata): cnaA (Q4WUR1), ptcB (Q4WTH5), sitA (Q4WM22), ssu72 (Q4WHY5)
- Aspergillus fumigatus (strain CBS 144.89 / FGSC A1163 / CEA10) (Neosartorya fumigata): ppzA (B0XUR7)
- Aspergillus nidulans (strain FGSC A4 / ATCC 38163 / CBS 112.46 / NRRL 194 / M139) (Emericella nidulans): bimG (P20654), pphA (Q9HFQ2), cnaA (P48457)
- Aspergillus oryzae (strain ATCC 42149 / RIB 40) (Yellow koji mold): ppt1 (Q2U919), ssu72 (Q2UPU5)
- Bacillus subtilis (strain 168): prpC (O34779), spoIIE (P37475)
- Blumeria hordei (Barley powdery mildew) (Blumeria graminis f. sp. hordei): PP2A-2 (Q8X178)
- Bos taurus (Bovine): CTDNEP1 (Q1RMV9), CPPED1 (Q58DC0), DUSP10 (Q0IID7), DUSP14 (Q17QM8), DUSP18 (Q5BIP9), DUSP26 (Q17QJ3), DUSP29 (P0C591), DUSP6 (Q2KJ36), ILKAP (Q0IIF0), PDXP (Q3ZBF9), PPP1CA (Q3T0E7), PPP1CB (Q3SWW9), PPP1CC (P61287), PPP2CA (P67774), PPP2CB (Q0P594), PPP3CA (P48452), PPP4C (A6H772), PPM1A (O62829), PPM1B (O62830), PPM1G (P79126), PPM1K (Q2PC20), PPM1L (A5PJZ2), RPAP2 (F6RRD7), SSU72 (Q17QI2), UBLCP1 (Q2KJD7)
- Brassica napus (Rape): P23777, P23778
- Brassica oleracea (Wild cabbage): PP1 (P48487)
- Caenorhabditis briggsae: cnep-1 (Q61C05), gsp-1 (Q61JR3), gsp-2 (Q627N3), pgam-5 (Q61CA3), pph-4.1 (A8XE00)
- Caenorhabditis elegans: cnep-1 (Q20432), lip-1 (V6CIV8), fcp-1 (Q95QG8), fem-2 (P49594), gsp-1 (Q27497), gsp-2 (P48727), gsp-3 (O02658), gsp-4 (P91420), pgam-5 (Q09422), phlp-2 (Q09564), let-92 (G5EGK8), tax-6 (Q0G819), ppm-2 (P49596), pph-4.1 (Q9XW79), pph-4.2 (Q9XTT8), pef-1 (G5EBX9), ppm-1.A (Q19775), ppm-1.G (P49595), pph-5 (Q9NES8), pph-6 (Q09496), daf-18 (G5EE01), rpap-2 (P30641), scpl-1 (Q8T3G2), ssup-72 (Q22453), C23G10.1 (P48459), C06A1.3 (P48458), C27B7.6 (P48460)
- Callorhinchus milii (Ghost shark): dusp29 (P0C5A2)
- Candida albicans (strain SC5314 / ATCC MYA-2876) (Yeast): PPG1 (Q5A6B6), SIT4 (Q59KY8)
- Candida glabrata (strain ATCC 2001 / BCRC 20586 / JCM 3761 / NBRC 0622 / NRRL Y-65 / CBS 138) (Yeast) (Nakaseomyces glabratus): PPH3 (Q6FM81), SSU72 (Q6FMU7)
- Candidozyma auris (Yeast) (Candida auris): CNA1 (A0AB36VXQ9)
- Canis lupus familiaris (Dog) (Canis familiaris): EPM2A (Q1M199), PPP1CA (Q8WMS6), PPP1CB (Q8MJ47), PPP1CC (Q8MJ46), PTEN (P60483)
- Chaetomium globosum (strain ATCC 6205 / CBS 148.51 / DSM 1962 / NBRC 6347 / NRRL 1970) (Soil fungus): SSU72 (Q2HFZ9)
- Chicken anemia virus (isolate Australia/CAU269-7/2000) (CAV): VP2 (Q9IZU7)
- Chicken anemia virus (isolate Germany Cuxhaven-1) (CAV): VP2 (P69484)
- Chicken anemia virus (isolate Japan 82-2) (CAV): VP2 (P54093)
- Chicken anemia virus (isolate USA 26p4) (CAV): VP2 (P54092)
- Chicken anemia virus (isolate USA CIA-1) (CAV): VP2 (P69485)
- Chlamydomonas moewusii (Chlamydomonas eugametos): VH-PTP13 (Q39491)
- Cryptococcus deneoformans (strain B-3501A) (Cryptococcus neoformans var. neoformans serotype D): SSU72 (P0CR77)
- Cryptococcus deneoformans (strain JEC21 / ATCC MYA-565) (Cryptococcus neoformans var. neoformans serotype D): SSU72 (P0CR76)
- Cryptococcus neoformans (strain H99 / ATCC 208821 / CBS 10515 / FGSC 9487) (Cryptococcus neoformans var. grubii serotype A): CNA1 (O42773)
- Danio rerio (Zebrafish) (Brachydanio rerio): cdc14ab (A0A0R4IVA4), ctdnep1a (Q5U395), ctdnep1b (Q5U3T3), cpped1 (Q5U3W0), dusp22a (Q1LWL2), dusp22b (Q566R7), dusp29 (Q29RA3), pgam5 (Q502L2), ppp4ca (A8WGP3), ppp4cb (A9JRC7), ppm1h (Q05AL2), pptc7 (Q5U3N5), ptpmt1 (A1L293), rpap2 (B0UYH6), ssu72 (Q6PC19), ublcp1 (Q6DI37)
- Debaryomyces hansenii (strain ATCC 36239 / CBS 767 / BCRC 21394 / JCM 1990 / NBRC 0083 / IGC 2968) (Yeast) (Torulaspora hansenii): SSU72 (Q6BYP7)
- Dictyostelium discoideum (Social amoeba): fcpA (Q9XYL0), DDB_G0269404 (Q55E39), DDB_G0283417 (Q54R42), DDB_G0271350 (Q55BI8), DDB_G0281963 (Q54T76), DDB_G0273199 (Q556Y8), mpl1 (Q55CS7), mpl2 (Q55CS8), mpl3 (Q54Y32), pppB (O15757), pho2a (Q9XZE5), pho2B (Q54RD6), canA (Q7YSW8), ppp4c (Q9Y0B7), ppp6c (Q9U9A3), pteN (Q8T9S7), spnA (O15743), ssu72 (Q558Z3), DDB_G0282105 (Q54T01), DDB_G0279461 (Q54WS9)
- Drosophila ananassae (Fruit fly): Pgam5 (B3MR30), fig (B3MTI8)
- Drosophila erecta (Fruit fly): Pgam5 (B3P9N0), fig (B3P5D3)
- Drosophila grimshawi (Hawaiian fruit fly) (Idiomyia grimshawi): Pgam5 (B4JMM7), fig (B4JYN1)
- Drosophila melanogaster (Fruit fly): Dd (Q9VRG7), Mkp3 (Q9VVW5), MKP-4 (Q9VWF4), hzg (M9PFN0), Pgam5 (O46084), Phlpp (Q9VJ07), Pp1alpha-96A (P48461), Pp1-87B (P12982), Pp1-13C (Q05547), flw (P48462), mts (P23696), CanA1 (P48456), Pp2B-14D (Q27889), CanA-14F (Q9VXF1), Pp4-19C (O76932), PpV (Q27884), PpY-55A (P11612), fig (Q9VAH4), PTPMT1 (Q86BN8), rdgC (P40421), CG34183 (A8DYY5), ssh (Q6NN85), Ublcp1 (Q9XZ16), CG10417 (Q7K4Q5)
- Drosophila mojavensis (Fruit fly): Pgam5 (B4L6S9), fig (B4K616)
- Drosophila persimilis (Fruit fly): Pgam5 (B4GXS1), fig (B4G653)
- Drosophila pseudoobscura pseudoobscura (Fruit fly): l(1)G0269 (Q29I63), Pgam5 (Q29HG0), fig (Q29AP0)
- Drosophila sechellia (Fruit fly): Pgam5 (B4I9J6), fig (B4HZE7)
- Drosophila simulans (Fruit fly): Pgam5 (B4R313), fig (B4R089)
- Drosophila virilis (Fruit fly): Pgam5 (B4M7S0), fig (B4M5T5)
- Drosophila willistoni (Fruit fly): Pgam5 (B4NE96), fig (B4NBL6)
- Drosophila yakuba (Fruit fly): Pgam5 (B4PY69), fig (B4PPK3)
- Encephalitozoon cuniculi (strain GB-M1) (Microsporidian parasite): FCP1 (Q8SV03), ECU05_0440 (Q8SRZ0)
- Enterococcus faecalis (strain ATCC 700802 / V583): ireP (Q82ZE0)
- Equus caballus (Horse): DUSP29 (P0C592)
- Eremothecium gossypii (strain ATCC 10895 / CBS 109.51 / FGSC 9923 / NRRL Y-1056) (Yeast) (Ashbya gossypii): PPH3 (Q74ZR2), SSU72 (Q75E60)
- Escherichia coli (strain K12): pphA (P55798), pphB (P55799), pphC (P76395)
- Escherichia phage lambda (Bacteriophage lambda): P03772
- Gallus gallus (Chicken): NFI1 (Q9PTJ6), CTDSPL2 (Q5F3Z7), DUSP29 (P0C597), DUSP4 (Q9PW71), EYA1 (Q9YHA0), PPP1CB (P62207), PPP2CA (P48463), SSU72 (Q5ZJQ7), UBLCP1 (Q5ZJJ8)
- Gasterosteus aculeatus (Three-spined stickleback): dusp29 (P0C5A0)
- Gibberella zeae (strain ATCC MYA-4620 / CBS 123657 / FGSC 9075 / NRRL 31084 / PH-1) (Wheat head blight fungus) (Fusarium graminearum): SSU72 (Q4IPC8)
- Helianthus annuus (Common sunflower): P48579
- Hevea brasiliensis (Para rubber tree) (Siphonia brasiliensis): PP2A (Q9ZSE4)
- Homo sapiens (Human): CDC14A (Q9UNH5), CDC14B (O60729), CDC14C (A4D256), CDKN3 (Q16667), CTDNEP1 (O95476), CPPED1 (Q9BRF8), CTDP1 (Q9Y5B0), CTDSP1 (Q9GZU7), CTDSP2 (O14595), CTDSPL (O15194), CTDSPL2 (Q05D32), DUSP13A (Q6B8I1), DUSP13B (Q9UII6), DUSP10 (Q9Y6W6), DUSP12 (Q9UNI6), DUSP14 (O95147), DUSP15 (Q9H1R2), DUSP16 (Q9BY84), DUSP18 (Q8NEJ0), DUSP19 (Q8WTR2), DUSP1 (P28562), DUSP21 (Q9H596), DUSP22 (Q9NRW4), DUSP23 (Q9BVJ7), DUSP26 (Q9BV47), DUSP28 (Q4G0W2), DUSP29 (Q68J44), DUSP3 (P51452), DUSP4 (Q13115), DUSP5 (Q16690), DUSP6 (Q16828), DUSP7 (Q16829), DUSP8 (Q13202), DUSP9 (Q99956), DUSP2 (Q05923), EPM2A (O95278), EYA1 (Q99502), FIG4 (Q92562), ILKAP (Q9H0C8), PGAM5 (Q96HS1), PHLPP1 (O60346), PHLPP2 (Q6ZVD8), PDXP (Q96GD0), PPP1CA (P62136), PPP1CB (P62140), PPP1CC (P36873), PPP2CA (P67775), PPP2CB (P62714), PPP3CA (Q08209), PPP3CB (P16298), PPP3CC (P48454), PPP4C (P60510), PPEF1 (O14829), PPEF2 (O14830), PPM1A (P35813), PPM1B (O75688), PPM1D (O15297), PPM1E (Q8WY54), PPM1F (P49593), PPM1G (O15355), PPM1H (Q9ULR3), PPM1J (Q5JR12), PPM1K (Q8N3J5), PPM1L (Q5SGD2), PPM1M (Q96MI6), PPM1N (Q8N819), PPP5C (P53041), PPP6C (O00743), PPTC7 (Q8NI37), PTEN (P60484), PTPMT1 (Q8WUK0), RPAP2 (Q8IXW5), SSU72L1 (A0A1W2PQ27), SSU72L2 (A0A1W2PQD8), SSU72L3 (A0A1W2PQJ5), SSU72L4 (A0A1W2PQC6), SSU72L5 (A0A1W2PQ64), SSU72L6 (A0A1W2PR75), SSH1 (Q8WYL5), SSH2 (Q76I76), SSH3 (Q8TE77), SSU72 (Q9NP77), UBLCP1 (Q8WVY7)
- Kluyveromyces lactis (strain ATCC 8585 / CBS 2359 / DSM 70799 / NBRC 1267 / NRRL Y-1140 / WM37) (Yeast) (Candida sphaerica): PPH3 (Q6CNT6), SSU72 (Q6CQ61)
- Leishmania chagasi: P36982
- Listeria innocua serovar 6a (strain ATCC BAA-680 / CLIP 11262): stp (Q92AI7)
- Listeria monocytogenes serotype 4b (strain F2365): stp (Q71YJ5)
- Listeria monocytogenes serovar 1/2a (strain ATCC BAA-679 / EGD-e): stp (Q8Y678)
- Listeria welshimeri serovar 6b (strain ATCC 35897 / DSM 20650 / CCUG 15529 / CIP 8149 / NCTC 11857 / SLCC 5334 / V8): stp (A0AJS6)
- Macaca fascicularis (Crab-eating macaque) (Cynomolgus monkey): PPM1G (Q4R4V2)
- Medicago sativa (Alfalfa): PP2A (Q06009)
- Medicago sativa subsp. varia (Alfalfa) (Medicago varia): PP1 (P48488)
- Monodelphis domestica (Gray short-tailed opossum): DUSP29 (P0C593)
- Mus musculus (Mouse): Cdc14a (Q6GQT0), Cdc14b (Q6PFY9), Cdkn3 (Q810P3), Ctdnep1 (Q3TP92), Cpped1 (Q8BFS6), Ctdp1 (Q7TSG2), Ctdsp1 (P58466), Ctdsp2 (Q8BX07), Ctdspl (P58465), Ctdspl2 (Q8BG15), Dusp13a (Q6B8I0), Dusp13b (Q9QYJ7), Dusp10 (Q9ESS0), Dusp12 (Q9D0T2), Dusp14 (Q9JLY7), Dusp15 (Q8R4V2), Dusp18 (Q8VE01), Dusp19 (Q8K4T5), Dusp1 (P28563), Dusp21 (Q9D9D8), Dusp22 (Q99N11), Dusp23 (Q6NT99), Dusp26 (Q9D700), Dusp28 (Q8BTR5), Dusp29 (Q8BK84), Dusp3 (Q9D7X3), Dusp4 (Q8BFV3), Dusp6 (Q9DBB1), Dusp7 (Q91Z46), Dusp8 (O09112), Dusp2 (Q05922), Epm2a (Q9WUA5), Eya1 (P97767), Fig4 (Q91WF7), Ilkap (Q8R0F6), Pgam5 (Q8BX10), Phlpp1 (Q8CHE4), Phlpp2 (Q8BXA7), Pdxp (P60487), Ppp1ca (P62137), Ppp1cb (P62141), Ppp1cc (P63087), Ppp2ca (P63330), Ppp2cb (P62715), Ppp3ca (P63328), Ppp3cb (P48453), Ppp3cc (P48455), Ppp4c (P97470), Ppef1 (O35655), Ppef2 (O35385), Ppm1a (P49443), Ppm1b (P36993), Ppm1d (Q9QZ67), Ppm1e (Q80TL0), Ppm1f (Q8CGA0), Ppm1g (Q61074), Ppm1h (Q3UYC0), Ppm1j (Q149T7), Ppm1k (Q8BXN7), Ppm1l (Q8BHN0), Ppm1m (Q8BU27), Ppm1n (Q8BGL1), Ppp5c (Q60676), Ppp6c (Q9CQR6), Pptc7 (Q6NVE9), Pten (O08586), Ptpmt1 (Q66GT5), Rpap2 (Q8VC34), Ssh1 (Q76I79), Ssh2 (Q5SW75), Ssh3 (Q8K330), Ssu72 (Q9CY97), Ublcp1 (Q8BGR9)
- Mycobacterium tuberculosis (strain ATCC 25618 / H37Rv): Rv1364c (P9WLZ7), pstP (P9WHW5), ptpB (I6WXK4), serB2 (O53289)
- Mycobacterium tuberculosis (strain CDC 1551 / Oshkosh): MT1410 (P9WLZ6), pstP (P9WHW4)
- Mycoplasmoides genitalium (strain ATCC 33530 / DSM 19775 / NCTC 10195 / G37) (Mycoplasma genitalium): MG108 (P47354)
- Mycoplasmoides pneumoniae (strain ATCC 29342 / M129 / Subtype 1) (Mycoplasma pneumoniae): MPN_247 (P75525)
- Neurospora crassa (strain ATCC 24698 / 74-OR23-1A / CBS 708.71 / DSM 1257 / FGSC 987): pph-3 (Q9UW86), pph-1 (P48580), cna-1 (Q05681), ssu-72 (Q7SFY0)
- Nicotiana tabacum (Common tobacco): NPP1 (O04856), NPP2 (O04857), NPP3 (O04858), NPP5 (O04860), Q9XGH7
- Oryctolagus cuniculus (Rabbit): PPP1CA (P62139), PPP1CB (P62143), PPP2CA (P67777), PPP2CB (P11611), PPP4C (P11084), PPM1A (P35814), PPP5C (P55739)
- Oryza sativa subsp. indica (Rice): BIPP2C1 (Q6J2K6), BIPP2C2 (Q5MFV5), PP2A1 (A2YEB4), PP2A2 (A2XN40), PP2A3 (A2X2G3), PP2A4 (P0C5D7), OsI_18345 (A2Y040)
- Oryza sativa subsp. japonica (Rice): BIPP2C1 (Q10QL5), BSL1 (Q60EX6), BSL2 (Q2QM47), Os01g0164600 (Q942P9), Os01g0295700 (Q9FYN7), Os01g0513100 (Q0JMD4), Os01g0541900 (Q5JJY4), Os01g0552300 (Q5JKN1), PP2C06 (Q0JLP9), Os01g0618200 (Q0JL75), Os01g0656200 (Q5SN75), Os01g0846300 (Q5N9N2), Os02g0149800 (Q67UX7), Os02g0180000 (Q6ETK3), Os02g0224100 (Q6Z8B9), PP2C13 (Q6EN45), Os02g0471500 (Q6K6N7), Os02g0567200 (Q6YTI2), Os02g0599150 (Q6K1U4), Os02g0599150 (Q6K1U0), Os02g0599200 (A3A8Q4), Os02g0599700 (Q0DZT4), Os02g0600000 (Q6K5I0), Os02g0606900 (A3A8W2), Os02g0607500 (A3A8W6), Os02g0633700 (Q6H7J4), Os02g0633900 (Q6H7J3), Os02g0685600 (Q6ZHC8), Os02g0690500 (Q6ZGY0), Os02g0799000 (Q69QZ0), Os03g0137200 (Q10S32), Os03g0207400 (Q8H063), PP2C30 (Q84JI0), Os03g0275100 (Q10NB9), Os03g0292100 (Q10MX1), Os03g0301700 (Q10MN6), BIPP2C2 (Q94H98), XB15 (Q84T94), Os03g0832400 (Q7Y138), Os04g0167900 (Q7XP01), Os04g0321800 (Q7XW27), Os04g0403701 (Q7XVF9), Os04g0449400 (Q7XTC7), Os04g0452000 (Q7XQU7), Os04g0500900 (Q7XU84), Os04g0584300 (Q7XUC5), Os04g0609600 (Q0JAA0), Os04g0659500 (Q7XR06), Os05g0111800 (A3AZ89), Os05g0134200 (Q6AUQ4), Os05g0358500 (Q6L482), Os05g0457200 (Q65XG6), PP2C50 (Q6L5H6), PP2C51 (Q65XK7), Os05g0587100 (Q6L5C4), PP2C53 (Q6L4R7), Os06g0179700 (Q5SMK6), Os06g0526700 (Q652Z7), Os06g0526800 (Q0DBU3), Os06g0597200 (Q69VD9), Os06g0651600 (Q67UP9), Os06g0698300 (Q5Z6F5), Os06g0717800 (Q5Z8P0), Os07g0114000 (Q7XHN8), Os07g0507000 (Q0D673), Os07g0516100 (Q0D629), Os07g0566200 (Q8H4S6), Os07g0646100 (Q8H2T0), Os08g0500300 (Q6ZKL8), Os09g0314400 (Q0J2R1), PP2C68 (Q0J2L7), Os09g0459600 (Q67J17), Os09g0558000 (Q653S3), Os10g0370000 (Q339D2), Os10g0544900 (Q7XCJ7), Os11g0109000 (Q2RBJ6), Os11g0242200 (Q53Q11), Os11g0417400 (Q2R637), Os11g0586001 (A3CCP9), Os12g0198200 (Q2QWE3), Os12g0580900 (Q2QN36), Os03g0268000 (P48489), PP2A1 (Q0DBD3), PP2A2 (Q10BT5), PP2A3 (Q0E2S4), PP2A4 (A3C4N5), Os05g0134300 (Q6AVZ9)
- Oryzias latipes (Japanese rice fish) (Japanese killifish): dusp29 (P0C5A1)
- Pan troglodytes (Chimpanzee): DUSP29 (P0C594)
- Paramecium tetraurelia: Ppn1 (P48726), Ppn2 (A0CNL9), Ppn3 (Q6BFF6), GSPATT00029903001 (P49444), GSPATT00030171001 (A0BLX0), GSPATT00031056001 (A0BQL0), GSPATT00020181001 (A0DTY1), GSPATT00010582001 (A0CUB5), GSPATT00019634001 (A0DSB3), Ppx1 (P49576), Ppx2 (A0DJ90), Ppx3 (A0C1E4), Ppx4 (A0CCD2)
- Phaseolus vulgaris (Kidney bean) (French bean): P48490
- Pisum sativum (Garden pea) (Lathyrus oleraceus): FYPP (Q8LSN3)
- Plasmodium berghei (strain Anka): UIS2 (A0A509AQ20)
- Plasmodium falciparum (isolate 3D7): YVH1 (O77334)
- Pongo abelii (Sumatran orangutan) (Pongo pygmaeus abelii): CPPED1 (Q5RCR9), DUSP18 (Q5R8X2), DUSP26 (Q5R6H6), DUSP3 (Q5RD73), PPP1CB (Q5R740), PPP4C (Q5R6K8), PPM1K (Q5R522), RPAP2 (Q5RA37), UBLCP1 (Q5R4C4)
- Priestia megaterium (Bacillus megaterium): spoIIE (P49600)
- Pseudomonas aeruginosa (strain ATCC 15692 / DSM 22644 / CIP 104116 / JCM 14847 / LMG 12228 / 1C / PRS 101 / PAO1): tpbA (Q9HXC7)
- Pseudomonas aeruginosa (strain UCBPP-PA14): tpbA (A0A0H2ZFK2)
- Rattus norvegicus (Rat): Cdkn3 (B2RZ50), Ctdnep1 (Q3B7T6), Cpped1 (Q66H71), Ctdspl2 (Q5XIK8), Dusp12 (Q9JIM4), Dusp15 (B4F7B7), Dusp18 (Q6AXW7), Dusp1 (Q64623), Dusp26 (Q5FVI9), Dusp29 (P0C595), Dusp4 (Q62767), Dusp5 (O54838), Dusp6 (Q64346), Dusp7 (Q63340), Epm2a (Q91XQ2), Ilkap (Q9Z1Z6), Pgam5 (Q562B5), Phlpp1 (Q9WTR8), Pdxp (Q8VD52), Ppp1ca (P62138), Ppp1cb (P62142), Ppp1cc (P63088), Ppp2ca (P63331), Ppp2cb (P62716), Ppp3ca (P63329), Ppp3cb (P20651), Ppp4c (Q5BJ92), Ppef1 (Q3SWT6), Ppm1a (P20650), Ppm1b (P35815), Ppm1e (Q80Z30), Ppm1f (Q9WVR7), Ppm1g (F1LNI5), Ppm1h (Q5M821), Ppm1j (Q641Y6), Ppm1k (A6K136), Ppp5c (P53042), Ppp6c (Q64620), Pten (O54857), Ptpmt1 (P0C089), Rpap2 (Q5I0E6), Ssh3 (Q5XIS1), Ssu72 (Q4KLK9), Ublcp1 (Q5FWT7)
- Saccharomyces cerevisiae (strain ATCC 204508 / S288c) (Baker's yeast): FCP1 (Q03254), NEM1 (P38757), PTC6 (P25646), SIT4 (P20604), GLC7 (P32598), PPH21 (P23594), PPH22 (P23595), PPG1 (P32838), CNA1 (P23287), CMP2 (P14747), PTC1 (P35182), PTC2 (P39966), PTC3 (P34221), PTC4 (P38089), PTC7 (P38797), PPH3 (P32345), PPT1 (P53043), PPQ1 (P32945), PPS1 (P38148), PPZ1 (P26570), PPZ2 (P33329), RTR1 (P40084), RTR2 (Q12378), SSU72 (P53538)
- Salmonella typhimurium (strain LT2 / SGSC1412 / ATCC 700720): pphA (Q8ZNY9), pphB (Q8ZMH3)
- Schizosaccharomyces pombe (strain 972 / ATCC 24843) (Fission yeast): fcp1 (Q9P376), nem1 (O59718), dis2 (P13681), sds21 (P23880), ppa1 (P23635), ppa2 (P23636), ppb1 (Q12705), ptc1 (P40371), ptc2 (Q09172), ptc3 (Q09173), ptc4 (O14156), SPAC10F6.17c (O14189), ppe1 (P36614), ppt1 (O43049), pzh1 (P78968), SPAC23A1.16c (O42853), ssu72 (O42868), SPAC22H10.04 (Q10298), SPBC26H8.05c (O74789)
- Solanum lycopersicum (Tomato) (Lycopersicon esculentum): PP5 (Q84K11)
- Streptococcus pneumoniae: phpP (Q8KY51)
- Streptococcus pneumoniae (strain ATCC BAA-255 / R6): phpP (Q8DNR9)
- Streptococcus pneumoniae serotype 2 (strain D39 / NCTC 7466): phpP (Q04J42)
- Streptococcus pyogenes serotype M6 (strain ATCC BAA-946 / MGAS10394): M6_Spy1382 (Q5XAP6)
- Sus scrofa (Pig): CDKN3 (Q9MYN5), DUSP29 (P0C596), PPP1CB (P61292), PPP2CA (P67776), PPP2CB (P11493)
- Symphalangus syndactylus (Siamang) (Hylobates syndactylus): CDC14C (A6N3Q4)
- Takifugu rubripes (Japanese pufferfish) (Fugu rubripes): Dusp29 (P0C599)
- Tetraodon nigroviridis (Spotted green pufferfish) (Chelonodon nigroviridis): dusp29 (Q4RQD3)
- Trichoderma reesei (strain QM6a) (Filamentous fungus) (Hypocrea jecorina): PTC2 (G0RT93)
- Trypanosoma brucei brucei: P23733, P23734
- Trypanosoma brucei brucei (strain 927/4 GUTat10.1): PPT1 (Q388N2)
- Verticillium dahliae (strain VdLs.17 / ATCC MYA-4575 / FGSC 10137) (Verticillium wilt): PTC3 (G2WR33)
- Xenopus laevis (African clawed frog): ctdnep1 (Q8JIL9), dusp1-a (Q91790), dusp1-b (Q90W58), dusp22 (Q6GQJ8), dusp29 (Q4KL92), pgam5 (Q5FWM4), ppp1cb (Q6GQL2), ppp1cc-a (P36874), ppp1cc-b (Q7SZ10), ppp4c (Q6IP91), ppm1k (Q6ING9), pptc7 (Q6GR25), pten (Q9PUT6), ssh (Q6IVY4), ssu72 (Q6NRQ7), ublcp1 (Q641F1)
- Xenopus tropicalis (Western clawed frog) (Silurana tropicalis): ctdnep1 (Q28HW9), cpped1 (Q28FE0), ctdspl2 (Q66KM5), dusp22 (Q5XHB2), dusp29 (A4IHU7), pgam5 (Q6GL33), ppp1cb (Q5I085), ppp4c (Q6P861), ppp1cc (Q6NVU2), ppm1h (Q28DF4), ublcp1 (Q28EX9)
- Yarrowia lipolytica (strain CLIB 122 / E 150) (Yeast) (Candida lipolytica): SSU72 (Q6C195)
- Zea mays (Maize): PP1 (P22198)

This is EC 3.1.3.16, protein-serine/threonine phosphatase.
Other names: protein phosphatase-1; protein phosphatase-2A; protein phosphatase-2B; protein phosphatase-2C; serine/threonine specific protein phosphatase
Class: Hydrolases (EC 3.-.-.-) > Acting on ester bonds (EC 3.1.-.-) > Phosphoric monoester hydrolases (EC 3.1.3.-)
Comments:
- A group of enzymes removing the serine- or threonine-bound phosphate group from a wide range of phosphoproteins, including a number of enzymes which have been phosphorylated under the action of a kinase (cf. EC 3.1.3.48).
- The spleen enzyme also acts on phenolic phosphates and phosphamides (cf. EC 3.9.1.1).
